Cd300lg (MGI:MGI:1289168)
GO-CAM causal activity model. Organism: Mus musculus.

Annotated activities:
- Cd300lg has IgM binding [PMID 16876123]
- Cd300lg acts causally upstream of or within immunoglobulin transcytosis in epithelial cells [PMID 16876123]
Other statements:
- Cd300lg (located in apical plasma membrane (part of capillary endothelium)) [PMID 16876123]
- Cd300lg (located in basolateral plasma membrane (part of capillary endothelium)) [PMID 16876123]